ERGIC1: innate immunity interactions
Curated in InnateDB. Organism: Homo sapiens.

- SUZ12 interacts with ERGIC1 (physical association). anti bait coimmunoprecipitation, epithelial cell, prostate gland, PMID 24457600; affinity chromatography technology, PMID 24457600